Reaction: H2O + 5'-Phosphoadenylyl-(3',5')-adenosine <-> 2 AMP (SABIO-RK)

Chromobacterium violaceum: 3',5'-nucleoside bisphosphate phosphatase (EC 3.1.3.97).
  5'-Phosphoadenylyl-(3',5')-adenosine + H2O => AMP; pH 7.5; Km(5'-Phosphoadenylyl-(3',5')-adenosine) 1.6e-06 ± 2e-07 M, kcat/Km(5'-Phosphoadenylyl-(3',5')-adenosine) 3.2e+04 ± 3000 M^-1 s^-1, kcat 0.05 ± 0.01 s^-1